EC 1.3.3.4: protoporphyrinogen oxidase (BRENDA) (part 1 of 11)
Synonyms: HemG, HemG-type PPO, HemG-type protoporphyrinogen IX oxidase, hemY, hPPO, LMJF_06_1280, mtPPO, MxPPOX, MxProtox, PPO, PPO1, ppo1-1, PPO2, PPOX, PPOX I, PPX2, protein YfeX, protoporphyrinogen IX oxidase, protoporphyrinogen IX oxidase 1, protoporphyrinogen oxidase, protoporphyrinogen oxidase IX, protoporphyrinogenase, protox, Protox enzyme, R-PPO, Rs-slr1790 protein, S-PPO, Salk_143057, YfeX
BRENDA pathways: heme metabolism
KEGG pathways: Biosynthesis of secondary metabolites; Porphyrin metabolism
MetaCyc pathways: 3,8-divinyl-chlorophyllide a biosynthesis I (aerobic, light-dependent); 3,8-divinyl-chlorophyllide a biosynthesis III (aerobic, light independent); heme b biosynthesis I (aerobic); heme b biosynthesis IV (Gram-positive bacteria)

Protein in Homo sapiens: studied in [Poulson 1976, Camadro 1985, Meissner 1996, Dailey 1996a, Dailey 1997, Birchfield 1998, Maneli 2003, Morgan 2002, D'Amato 2003, Shepherd 2005, Davids 2006, Jung 2008b, Zhang 2009, Van Tuyll Van Serooskerke 2009, Zhang 2010, Jiang 2010, Zuo 2012, Jiang 2011, Hao 2013a, Wang 2021a, Barker 2020, Jakubek 2021]; PPOX (P50336) (healthy persons and finnish variegate porphyria patients) [von und zu Fraunberg 2002]; PPOX (P50336) [de Vooght 2008, Corrigall 2009, Ferrer 2013, Hao 2014, Hao 2013b]
Reaction and mechanism in Homo sapiens: protoporphyrinogen IX + 3 O2 = protoporphyrin IX + 3 H2O2 (residues G40, L85, G232, H281, V282, L295, V335, S350, L444, G453, L15, R38, L73, V84, D143, R152, L154, V158, R168, A172, V290, and G453 are essential for enzyme activity) [Morgan 2002]; protoporphyrinogen IX + 3 O2 = protoporphyrin IX + 3 H2O2 (reaction and substrate recognition mechanisms, conformational analysis based on molecular docking, molecular dynamics (MD) simulation, molecular mechanic/Poisson-Boltzmann surface area (MM/PBSA) calculations, umbrella sampling MD simulations, and potential of mean force (PMF) calculations, overview) [Hao 2013b]
Natural substrates and products in Homo sapiens: protoporphyrinogen-IX + 3 O2 -> protoporphyrin-IX + 3 H2O2 (penultimate step of heme and chlorophyll biosynthesis) [Poulson 1976, Camadro 1985, Meissner 1996, Dailey 1996a, Dailey 1997, Birchfield 1998]; protoporphyrinogen-IX + 3 O2 -> protoporphyrin-IX + 3 H2O2 (penultimate enzyme in the heme biosynthesis, several mutations of the enzyme encoding gene are responsible for variegate porphyria) [Maneli 2003]; protoporphyrinogen-IX + 3 O2 -> protoporphyrin-IX + 3 H2O2 [Morgan 2002]; protoporphyrinogen-IX + 3 O2 -> protoporphyrin-IX + 3 H2O2 (the penultimate step in the heme biosynthesis, enzyme deficiency causes variegate porphyria) [von und zu Fraunberg 2002]; mutations of enzyme-encoding gene PPOX are involved in variegate porphyria, an acute hepatic porphyria, which is characterized by skin lesions and acute neuropsychatric/cisceral attacks due to enzyme deficiency [D'Amato 2003]; protoporphyrinogen IX + 3 O2 -> protoporphyrin IX + 3 H2O2 [Zuo 2012, Jiang 2011, Hao 2013a, Hao 2013b, Wang 2021a, Barker 2020, Jakubek 2021]
Substrates and products in Homo sapiens: mesoporphyrinogen-IX + 3 O2 -> mesoporphyrin-IX + 3 H2O2 [Poulson 1976, Camadro 1985]; protoporphyrinogen-IX + 3 O2 -> protoporphyrin-IX + 3 H2O2 [Poulson 1976, Camadro 1985, Meissner 1996, Dailey 1996a, Dailey 1997, Birchfield 1998, von und zu Fraunberg 2002, Shepherd 2005, Jung 2008b]; mesoporphyrinogen-IX + 3 O2 -> mesoporphyrin-IX + 3 H2O2 (100times lower activity) [Dailey 1997]; protoporphyrinogen-IX + 3 O2 -> protoporphyrin-IX + 3 H2O2 (roles of 59 arginine residues and glycine residues in the flavin binding site in catalysis and cofactor binding) [Maneli 2003]; development of a binding model for the protogen substrate protoporphyrinogen IX through extensive computational simulations, analysis of essential active site residues (protogen surrounded by R97, L166, R168, G169, V170, F331, L334, M368, and FAD in hPPO) and mechanism of substrate recognition, docking uses the crystal structure of Nicotiana tabacum mitochondrial PPO enzyme and of the human PPO enzyme, overview [Hao 2013b]
Cofactors in Homo sapiens: FAD (essential cofactor) [Meissner 1996]; FAD (one noncovalently bound FAD per dimer) [Dailey 1996a, Dailey 1997, Birchfield 1998]; FAD (required, binding site, structure, and mechanism, roles of 59 arginine residues and glycine residues in the flavin binding site in catalysis and cofactor binding) [Maneli 2003]; FAD (1 molecule per subunit) [Morgan 2002]; FAD [von und zu Fraunberg 2002, Jiang 2011, Wang 2021a, Barker 2020]; FAD (enzyme interaction structure, overview) [Hao 2013a]; FAD (ab initio quantum mechanics calculations are performed for FAD optimization at the HF/6-31+G level to determine the electrostatic potential by using the restrained electrostatic potential (RESP) method according to the Merz-Singh-Kollman scheme) [Hao 2014]; FAD (binding structure analysis through molecular docking using the crystal structure of Nicotiana tabacum mitochondrial PPO enzyme, overview) [Hao 2013b]
Inhibitors (-) in Homo sapiens: cobalt-protoporphyrin [Camadro 1985]; heme (0.001 mM cause 25% inhibition) [Camadro 1985]; metalloporphyrin (Mn- and Co-protoporphyrin, weak inhibition by Cd-, Ni- and Fe-protoporphyrin, 5 min preincubation) [Camadro 1985]; acifluorfen [Dailey 1996a, Shepherd 2005, Hao 2014, Jakubek 2021]; acifluorfen (competitive) [Birchfield 1998]; diphenylene iodonium (50% inhibition at 0.1 mM) [Birchfield 1998]; inhibited by diphenylether herbicides; inhibited by tetrahydrophtalimide [Birchfield 1998]; acifluorfen (inhibition potency with recombinant wild-type and mutant enzymes, overview) [Maneli 2003]; bilirubin (inhibition potency with recombinant wild-type and mutant enzymes, overview) [Maneli 2003]; biliverdin IX hydrochloride (inhibition potency with recombinant wild-type and mutant enzymes, overview) [Maneli 2003]; methyl acifluorfen (inhibition potency with recombinant wild-type and mutant enzymes, overview) [Maneli 2003]; 1-(2-chloro-5-(1,3-dioxo-4,5,6,7-tetrahydro-1H-isoindol-2(3H)-yl)-4-fluorophenyl)-3-(3-(trifluoromethyl)phenyl)urea [Zhang 2009]; 1-(2-chloro-5-(1,3-dioxo-4,5,6,7-tetrahydro-1H-isoindol-2(3H)-yl)-4-fluorophenyl)-3-(4-chlorophenyl)urea [Zhang 2009]; 1-(2-chloro-5-(1,3-dioxo-4,5,6,7-tetrahydro-1H-isoindol-2(3H)-yl)-4-fluorophenyl)-3-methylurea [Zhang 2009]; 2,4-dichloro-N-(2-chloro-5-(1,3-dioxo-4,5,6,7-tetrahydro-1H-isoindol-2(3H)-yl)-4-fluorophenylcarbamoyl)benzamide [Zhang 2009]; 2,6-dichloro-N-(2-chloro-5-(1,3-dioxo-4,5,6,7-tetrahydro-1H-isoindol-2(3H)-yl)-4-fluorophenylcarbamoyl)benzamide [Zhang 2009]; 2-(6-(1,3-dioxoisoindolin-2-yl)-7-fluoro-3-oxo-2H-benzo[b][1,4]oxazin-4(3H)-yl)acetonitrile [Zhang 2009]; 2-(7-fluoro-2-methyl-3-oxo-4-(prop-2-ynyl)-3,4-dihydro-2H-benzo[b][1,4]oxazin-6-yl)-5-methylisoindoline-1,3-dione [Zhang 2009]; 2-(7-fluoro-3-oxo-4-(prop-2-ynyl)-3,4-dihydro-2H-benzo[b][1,4]oxazin-6-yl)-5-methylisoindoline-1,3-dione [Zhang 2009]; 2-(7-fluoro-3-oxo-4-(prop-2-ynyl)-3,4-dihydro-2H-benzo[b][1,4]oxazin-6-yl)isoindoline-1,3-dione [Zhang 2009]; 2-chloro-N-(2-chloro-5-(1,3-dioxo-4,5,6,7-tetrahydro-1H-isoindol-2(3H)-yl)-4-fluorophenylcarbamoyl)-6-fluorobenzamide [Zhang 2009]; 3-(2-chloro-5-(1,3-dioxo-4,5,6,7-tetrahydro-1H-isoindol-2(3H)-yl)-4-fluorophenyl)-1,1-diisopropylurea [Zhang 2009]; 3-(2-chloro-5-(1,3-dioxo-4,5,6,7-tetrahydro-1H-isoindol-2(3H)-yl)phenyl)-1,1-diisopropylurea [Zhang 2009]; 3-chloro-N-(2-chloro-5-(1,3-dioxo-4,5,6,7-tetrahydro-1H-isoindol-2(3H)-yl)-4-fluorophenyl)-2,2-dimethylpropanamide [Zhang 2009]
Inhibitors (-) in Homo sapiens: 4-fluoro-2-(7-fluoro-2-methyl-3-oxo-4-(prop-2-ynyl)-3,4-dihydro-2H-benzo[b][1,4]oxazin-6-yl)isoindoline-1,3-dione [Zhang 2009]; ethyl 2-(6-(1,3-dioxo-4,5,6,7-tetrahydro-1H-isoindol-2(3H)-yl)-7-fluoro-2-methyl-3-oxo-2H-benzo[b][1,4]oxazin-4(3H)-yl)-2-phenylacetate [Zhang 2009]; ethyl 2-(6-(1,3-dioxo-4,5,6,7-tetrahydro-1H-isoindol-2(3H)-yl)-7-fluoro-2-methyl-3-oxo-2H-benzo[b][1,4]oxazin-4(3H)-yl)acetate [Zhang 2009]; ethyl 2-(6-(1,3-dioxo-4,5,6,7-tetrahydro-1H-isoindol-2(3H)-yl)-7-fluoro-2-methyl-3-oxo-2H-benzo[b][1,4]oxazin-4(3H)-yl)propanoate [Zhang 2009]; ethyl 2-(6-(1,3-dioxo-4,5,6,7-tetrahydro-1H-isoindol-2(3H)-yl)-7-fluoro-3-oxo-2H-benzo[b][1,4]oxazin-4(3H)-yl)butanoate [Zhang 2009]; ethyl 2-(6-(1,3-dioxo-4,5,6,7-tetrahydro-1H-isoindol-2(3H)-yl)-7-fluoro-3-oxo-2H-benzo[b][1,4]oxazin-4(3H)-yl)propanoate [Zhang 2009]; methyl 2-(6-(1,3-dioxo-4,5,6,7-tetrahydro-1H-isoindol-2(3H)-yl)-7-fluoro-2-methyl-3-oxo-2H-benzo[b][1,4]oxazin-4(3H)-yl)acetate [Zhang 2009]; methyl 2-(6-(1,3-dioxo-4,5,6,7-tetrahydro-1H-isoindol-2(3H)-yl)-7-fluoro-2-methyl-3-oxo-2H-benzo[b][1,4]oxazin-4(3H)-yl)propanoate [Zhang 2009]; methyl 2-(6-(1,3-dioxo-4,5,6,7-tetrahydro-1H-isoindol-2(3H)-yl)-7-fluoro-3-oxo-2H-benzo[b][1,4]oxazin-4(3H)-yl)butanoate [Zhang 2009]; bioactive conformation analysis of cyclic imides as protoporphyrinogen oxidase inhibitor by combining density functional theory-based conformation calculations, quantitative structureactivity relationship analysis, and molecular docking and dynamic simulations, detailed overview [Zhang 2009]; N-(2-chloro-5-(1,3-dioxo-4,5,6,7-tetrahydro-1H-isoindol-2(3H)-yl)-4-fluorophenylcarbamoyl)-3-(trifluoromethoxy)benzamide [Zhang 2009]; N-(2-chloro-5-(1,3-dioxo-4,5,6,7-tetrahydro-1H-isoindol-2(3H)-yl)-4-fluorophenylcarbamoyl)benzamide [Zhang 2009]; N-(2-chloro-5-(1,3-dioxo-4,5,6,7-tetrahydro-1H-isoindol-2(3H)-yl)phenylcarbamoyl)benzamide [Zhang 2009]; 2-(2,4-dichloro-5-propoxyphenyl)-2,3,4,5,6,7-hexahydro-1H-isoindol-1-one [Zhang 2010]; 2-(3-amino-4-chlorophenyl)-2,3,4,5,6,7-hexahydro-1H-isoindol-1-one [Zhang 2010]; 2-(4-bromo-2-fluoro-5-hydroxyphenyl)-3-(prop-2-en-1-yloxy)-2,3,4,5,6,7-hexahydro-1H-isoindol-1-one [Zhang 2010]; 2-(4-bromo-2-fluoro-5-hydroxyphenyl)-3-hydroxy-2,3,4,5,6,7-hexahydro-1H-isoindol-1-one [Zhang 2010]; 2-(4-chloro-2-ethoxy-5-nitrophenyl)-3-hydroxy-2,3,4,5,6,7-hexahydro-1H-isoindol-1-one [Zhang 2010]; 2-(4-chloro-2-fluoro-5-methoxyphenyl)-3-hydroxyoctahydro-1H-isoindol-1-one [Zhang 2010]
Inhibitors (-) in Homo sapiens: 2-(4-chloro-2-fluoro-5-methoxyphenyl)-3-methoxy-2,3,4,5,6,7-hexahydro-1H-isoindol-1-one [Zhang 2010]; 2-(4-chloro-2-fluoro-5-methoxyphenyl)hexahydro-1H-isoindole-1,3(2H)-dione [Zhang 2010]; 2-(4-chloro-2-fluoro-5-propoxy-phenyl)-2,3,4,5,6,7-hexahydro-isoindol-1-one [Zhang 2010]; 2-(4-chloro-2-fluoro-5-[(3-fluorobenzyl)oxy]phenyl)-3-hydroxy-2,3,4,5,6,7-hexahydro-1H-isoindol-1-one [Zhang 2010]; 2-(4-chloro-5-ethoxy-2-fluorophenyl)-2,3,4,5,6,7-hexahydro-1H-isoindol-1-one [Zhang 2010]; 2-(4-chloro-5-[(3-chlorobenzyl)oxy]-2-fluorophenyl)-3-(prop-2-en-1-yloxy)-2,3,4,5,6,7-hexahydro-1H-isoindol-1-one [Zhang 2010]; 2-(4-chloro-5-[(3-chlorobenzyl)oxy]-2-fluorophenyl)-3-ethoxy-2,3,4,5,6,7-hexahydro-1H-isoindol-1-one [Zhang 2010]; 2-(4-chloro-5-[(3-chlorobenzyl)oxy]-2-fluorophenyl)-3-methoxy-2,3,4,5,6,7-hexahydro-1H-isoindol-1-one [Zhang 2010]; 2-(5-allyloxy-4-chloro-2-fluorophenyl)-2,3,4,5,6,7-hexahydro-isoindol-1-one [Zhang 2010]; 2-[2,4-dichloro-5-(prop-2-en-1-yloxy)phenyl]-3-hydroxy-2,3,4,5,6,7-hexahydro-1H-isoindol-1-one [Zhang 2010]; 2-[4-chloro-2-fluoro-5-(prop-2-en-1-yloxy)phenyl]-3-(prop-2-en-1-yloxy)-2,3,4,5,6,7-hexahydro-1H-isoindol-1-one [Zhang 2010]; 2-[4-chloro-2-fluoro-5-(prop-2-en-1-yloxy)phenyl]-3-hydroxy-2,3,4,5,6,7-hexahydro-1H-isoindol-1-one [Zhang 2010]; 2-[4-chloro-2-fluoro-5-(prop-2-en-1-yloxy)phenyl]-3-hydroxyoctahydro-1H-isoindol-1-one [Zhang 2010]; 2-[4-chloro-2-fluoro-5-(prop-2-yn-1-yloxy)phenyl]-3-hydroxyoctahydro-1H-isoindol-1-one [Zhang 2010]; 2-[4-chloro-2-fluoro-5-(propan-2-yloxy)phenyl]-2,3,4,5,6,7-hexahydro-1H-isoindol-1-one [Zhang 2010]; 2-[4-chloro-5-(cyclopentyloxy)-2-fluorophenyl]-3-hydroxyoctahydro-1H-isoindol-1-one [Zhang 2010]; 4-chloro-phthalimide [Zhang 2010]; ethyl 2-[2-chloro-4-fluoro-5-(1-hydroxy-3-oxooctahydro-2H-isoindol-2-yl)phenoxy]propanoate [Zhang 2010]; ethyl 2-[2-chloro-5-(1,3-dioxooctahydro-2H-isoindol-2-yl)-4-fluorophenoxy]propanoate [Zhang 2010]; ethyl [2-chloro-4-fluoro-5-(1-hydroxy-3-oxooctahydro-2H-isoindol-2-yl)phenoxy]acetate [Zhang 2010]; ethyl [2-chloro-5-(1,3-dioxooctahydro-2H-isoindol-2-yl)-4-fluorophenoxy]acetate [Zhang 2010]; design, syntheses and crystal structures of N-phenyl pyrrolidin-2-ones and N-phenyl-1H-pyrrol-2-ones as protoporphyrinogen oxidase inhibitors, quantitative structure-activity relationships, overview [Zhang 2010]; oxadiargyl (derived from chlorphthalim) [Zhang 2010]; oxadiazon (derived from chlorphthalim) [Zhang 2010]; pentoxazone (derived from chlorphthalim) [Zhang 2010]
Inhibitors (-) in Homo sapiens: sulfentrazone (derived from chlorphthalim) [Zhang 2010]; (2,4-dichlorophenyl)hydrazine [Jiang 2010]; (2-bromo-4-fluorophenyl)hydrazine [Jiang 2010]; (4-chloro-2-fluorophenyl)hydrazine [Jiang 2010]; 3-(2-bromo-4-fluoro-5-nitrophenyl)-5-tert-butyl-1,3,4-oxadiazol-2(3H)-one [Jiang 2010]; 3-(2-bromo-4-fluorophenyl)-5-tert-butyl-1,3,4-oxadiazol-2(3H)-one [Jiang 2010]; 3-(5-amino-2,4-dichlorophenyl)-5-tert-butyl-1,3,4-oxadiazol-2(3H)-one [Jiang 2010]; 3-(5-amino-2-bromo-4-fluorophenyl)-5-tert-butyl-1,3,4-oxadiazol-2(3H)-one [Jiang 2010]; 3-(5-amino-4-chloro-2-fluorophenyl)-5-tert-butyl-1,3,4-oxadiazol-2(3H)-one [Jiang 2010]; 3-(6-bromo-2-[(3-methylbut-2-en-1-yl)sulfanyl]-1,3-benzothiazol-5-yl)-5-tert-butyl-1,3,4-oxadiazol-2(3H)-one [Jiang 2010]; 3-[6-bromo-2-(prop-2-yn-1-ylsulfanyl)-1,3-benzothiazol-5-yl]-5-tert-butyl-1,3,4-oxadiazol-2(3H)-one [Jiang 2010, Zuo 2012]; 5-tert-butyl-3-(2,4-dichloro-5-nitrophenyl)-1,3,4-oxadiazol-2(3H)-one [Jiang 2010]; 5-tert-butyl-3-(2,4-dichlorophenyl)-1,3,4-oxadiazol-2(3H)-one [Jiang 2010]; 5-tert-butyl-3-(2-[(3,3-dichloroprop-2-en-1-yl)sulfanyl]-6-fluoro-1,3-benzothiazol-5-yl)-1,3,4-oxadiazol-2(3H)-one [Jiang 2010]; 5-tert-butyl-3-(4-chloro-2-fluoro-5-nitrophenyl)-1,3,4-oxadiazol-2(3H)-one [Jiang 2010]; 5-tert-butyl-3-(4-chloro-2-fluorophenyl)-1,3,4-oxadiazol-2(3H)-one [Jiang 2010]; 5-tert-butyl-3-(6-chloro-2-[(3,3-dichloroprop-2-en-1-yl)sulfanyl]-1,3-benzothiazol-5-yl)-1,3,4-oxadiazol-2(3H)-one [Jiang 2010]; 5-tert-butyl-3-[6-chloro-2-(prop-2-en-1-ylsulfanyl)-1,3-benzothiazol-5-yl]-1,3,4-oxadiazol-2(3H)-one [Jiang 2010]; 5-tert-butyl-3-[6-chloro-2-(prop-2-yn-1-ylsulfanyl)-1,3-benzothiazol-5-yl]-1,3,4-oxadiazol-2(3H)-one [Jiang 2010, Zuo 2012]; 5-tert-butyl-3-[6-fluoro-2-(prop-2-en-1-ylsulfanyl)-1,3-benzothiazol-5-yl]-1,3,4-oxadiazol-2(3H)-one [Jiang 2010]; ethyl ([5-(5-tert-butyl-2-oxo-1,3,4-oxadiazol-3(2H)-yl)-6-chloro-1,3-benzothiazol-2-yl]sulfanyl)acetate [Jiang 2010]; ethyl ([5-(5-tert-butyl-2-oxo-1,3,4-oxadiazol-3(2H)-yl)-6-fluoro-1,3-benzothiazol-2-yl]sulfanyl)acetate [Jiang 2010]; ethyl ([6-bromo-5-(5-tert-butyl-2-oxo-1,3,4-oxadiazol-3(2H)-yl)-1,3-benzothiazol-2-yl]sulfanyl)acetate [Jiang 2010]; ethyl 2-((5-(5-tert-butyl-2-oxo-1,3,4-oxadiazol-2(3H)-yl)-6-fluorobenzothiazol-2-yl)sulfanyl)propanoate (with a broad spectrum of postemergence herbicidal activity) [Jiang 2010]; ethyl 2-([5-(5-tert-butyl-2-oxo-1,3,4-oxadiazol-3(2H)-yl)-6-chloro-1,3-benzothiazol-2-yl]sulfanyl)-2-methylpropanoate [Jiang 2010]
Inhibitors (-) in Homo sapiens: ethyl 2-([5-(5-tert-butyl-2-oxo-1,3,4-oxadiazol-3(2H)-yl)-6-fluoro-1,3-benzothiazol-2-yl]sulfanyl)-2-methylpropanoate [Jiang 2010]; ethyl 2-([6-bromo-5-(5-tert-butyl-2-oxo-1,3,4-oxadiazol-3(2H)-yl)-1,3-benzothiazol-2-yl]sulfanyl)propanoate [Jiang 2010]; ethyl 3-([5-(5-tert-butyl-2-oxo-1,3,4-oxadiazol-3(2H)-yl)-6-chloro-1,3-benzothiazol-2-yl]sulfanyl)butanoate [Jiang 2010]; ethyl 3-([5-(5-tert-butyl-2-oxo-1,3,4-oxadiazol-3(2H)-yl)-6-chloro-1,3-benzothiazol-2-yl]sulfanyl)propanoate [Jiang 2010]; ethyl 3-([5-(5-tert-butyl-2-oxo-1,3,4-oxadiazol-3(2H)-yl)-6-fluoro-1,3-benzothiazol-2-yl]sulfanyl)propanoate [Jiang 2010]; ethyl 3-([6-bromo-5-(5-tert-butyl-2-oxo-1,3,4-oxadiazol-3(2H)-yl)-1,3-benzothiazol-2-yl]sulfanyl)propanoate [Jiang 2010]; ethyl 4-([5-(5-tert-butyl-2-oxo-1,3,4-oxadiazol-3(2H)-yl)-6-chloro-1,3-benzothiazol-2-yl]sulfanyl)butanoate [Jiang 2010]; ethyl 4-([5-(5-tert-butyl-2-oxo-1,3,4-oxadiazol-3(2H)-yl)-6-fluoro-1,3-benzothiazol-2-yl]sulfanyl)butanoate [Jiang 2010]; ethyl 4-([6-bromo-5-(5-tert-butyl-2-oxo-1,3,4-oxadiazol-3(2H)-yl)-1,3-benzothiazol-2-yl]sulfanyl)butanoate [Jiang 2010]; methyl (2E)-4-([5-(5-tert-butyl-2-oxo-1,3,4-oxadiazol-3(2H)-yl)-6-fluoro-1,3-benzothiazol-2-yl]sulfanyl)but-2-enoate [Jiang 2010]; methyl ([5-(5-tert-butyl-2-oxo-1,3,4-oxadiazol-3(2H)-yl)-6-chloro-1,3-benzothiazol-2-yl]sulfanyl)acetate [Jiang 2010]; methyl ([5-(5-tert-butyl-2-oxo-1,3,4-oxadiazol-3(2H)-yl)-6-fluoro-1,3-benzothiazol-2-yl]sulfanyl)acetate [Jiang 2010]; methyl ([6-bromo-5-(5-tert-butyl-2-oxo-1,3,4-oxadiazol-3(2H)-yl)-1,3-benzothiazol-2-yl]sulfanyl)acetate [Jiang 2010]; design and synthesis of benzothiazole analogues of oxadiargyl, evaluation as enzyme inhibitors, quantitative structure-activity relationships, overview. Herbicidal potencies of inhibitors in several different plants, overview [Jiang 2010]; N'-(2,4-dichlorophenyl)-2,2-dimethylpropanehydrazide [Jiang 2010]; N'-(2-bromo-4-fluorophenyl)-2,2-dimethylpropanehydrazide [Jiang 2010]; N'-(4-chloro-2-fluorophenyl)-2,2-dimethylpropanehydrazide [Jiang 2010]; oxadiargyl (i.e. 3-[2,4-dichloro-5-(2-propynyloxy)phenyl]-5-(1,1-dimethylethyl)-1,3,4-oxadiazol-2-(3H)-one, an important PPO-inhibiting commercial herbicide) [Jiang 2010]; propan-2-yl ([5-(5-tert-butyl-2-oxo-1,3,4-oxadiazol-3(2H)-yl)-6-chloro-1,3-benzothiazol-2-yl]sulfanyl)acetate [Jiang 2010]; propan-2-yl ([5-(5-tert-butyl-2-oxo-1,3,4-oxadiazol-3(2H)-yl)-6-fluoro-1,3-benzothiazol-2-yl]sulfanyl)acetate [Jiang 2010]; propan-2-yl ([6-bromo-5-(5-tert-butyl-2-oxo-1,3,4-oxadiazol-3(2H)-yl)-1,3-benzothiazol-2-yl]sulfanyl)acetate [Jiang 2010]
Inhibitors (-) in Homo sapiens: propyl ([5-(5-tert-butyl-2-oxo-1,3,4-oxadiazol-3(2H)-yl)-6-chloro-1,3-benzothiazol-2-yl]sulfanyl)acetate [Jiang 2010]; propyl ([5-(5-tert-butyl-2-oxo-1,3,4-oxadiazol-3(2H)-yl)-6-fluoro-1,3-benzothiazol-2-yl]sulfanyl)acetate [Jiang 2010]; propyl ([6-bromo-5-(5-tert-butyl-2-oxo-1,3,4-oxadiazol-3(2H)-yl)-1,3-benzothiazol-2-yl]sulfanyl)acetate [Jiang 2010]; S-[5-(5-tert-butyl-2-oxo-1,3,4-oxadiazol-3(2H)-yl)-6-chloro-1,3-benzothiazol-2-yl] O-ethyl carbonothioate [Jiang 2010]; S-[5-(5-tert-butyl-2-oxo-1,3,4-oxadiazol-3(2H)-yl)-6-fluoro-1,3-benzothiazol-2-yl] O-ethyl carbonothioate [Jiang 2010, Zuo 2012]; S-[5-(5-tert-butyl-2-oxo-1,3,4-oxadiazol-3(2H)-yl)-6-fluoro-1,3-benzothiazol-2-yl] O-methyl carbonothioate [Jiang 2010]; sulfentrazone [Jiang 2010, Hao 2014]; tert-butyl ([5-(5-tert-butyl-2-oxo-1,3,4-oxadiazol-3(2H)-yl)-6-chloro-1,3-benzothiazol-2-yl]sulfanyl)acetate [Jiang 2010]; tert-butyl ([5-(5-tert-butyl-2-oxo-1,3,4-oxadiazol-3(2H)-yl)-6-fluoro-1,3-benzothiazol-2-yl]sulfanyl)acetate [Jiang 2010]; 3-[6-bromo-2-(prop-2-yn-1-ylsulfanyl)-1,3-benzothiazol-5-yl]-5-tert-butyl-1,3,4-thiadiazol-2(3H)-one [Zuo 2012]; 5-tert-butyl-3-[6-chloro-2-(prop-2-yn-1-ylsulfanyl)-1,3-benzothiazol-5-yl]-1,3,4-thiadiazol-2(3H)-one [Zuo 2012]; 5-tert-butyl-3-[6-fluoro-2-(prop-2-yn-1-ylsulfanyl)-1,3-benzothiazol-5-yl]-1,3,4-oxadiazol-2(3H)-one [Zuo 2012]; 5-tert-butyl-3-[6-fluoro-2-(prop-2-yn-1-ylsulfanyl)-1,3-benzothiazol-5-yl]-1,3,4-thiadiazol-2(3H)-one [Zuo 2012]; ethyl [[5-(5-tert-butyl-2-oxo-1,3,4-oxadiazol-3(2H)-yl)-6-fluoro-1,3-benzothiazol-2-yl]sulfanyl]acetate [Zuo 2012]; ethyl [[5-(5-tert-butyl-2-oxo-1,3,4-thiadiazol-3(2H)-yl)-6-fluoro-1,3-benzothiazol-2-yl]sulfanyl]acetate [Zuo 2012]; methyl [[5-(5-tert-butyl-2-oxo-1,3,4-oxadiazol-3(2H)-yl)-6-fluoro-1,3-benzothiazol-2-yl]sulfanyl]acetate [Zuo 2012]; methyl [[5-(5-tert-butyl-2-oxo-1,3,4-thiadiazol-3(2H)-yl)-6-fluoro-1,3-benzothiazol-2-yl]sulfanyl]acetate [Zuo 2012]; quantitative structure-activity relationships of 1,3,4-thiadiazol-2(3H)-ones and 1,3,4-oxadiazol-2(3H)-ones as human protoporphyrinogen oxidase inhibitors, 23 1,3,4-thiadiazol-2(3H)-ones bearing benzothiazole substructure are designed and synthesized, overview [Zuo 2012]; oxadiazon [Zuo 2012, Hao 2014, Jakubek 2021]; phenyl 2-[[5-(5-tert-butyl-2-oxo-1,3,4-oxadiazol-3(2H)-yl)-6-chloro-1,3-benzothiazol-2-yl]sulfanyl]-2-methylpropanoate [Zuo 2012]; phenyl 2-[[5-(5-tert-butyl-2-oxo-1,3,4-oxadiazol-3(2H)-yl)-6-chloro-1,3-benzothiazol-2-yl]sulfanyl]propanoate [Zuo 2012]
Inhibitors (-) in Homo sapiens: phenyl 2-[[5-(5-tert-butyl-2-oxo-1,3,4-oxadiazol-3(2H)-yl)-6-fluoro-1,3-benzothiazol-2-yl]sulfanyl]-2-methylpropanoate [Zuo 2012]; phenyl 2-[[5-(5-tert-butyl-2-oxo-1,3,4-oxadiazol-3(2H)-yl)-6-fluoro-1,3-benzothiazol-2-yl]sulfanyl]propanoate [Zuo 2012]; phenyl 2-[[5-(5-tert-butyl-2-oxo-1,3,4-thiadiazol-3(2H)-yl)-6-chloro-1,3-benzothiazol-2-yl]sulfanyl]-2-methylpropanoate [Zuo 2012]; phenyl 2-[[5-(5-tert-butyl-2-oxo-1,3,4-thiadiazol-3(2H)-yl)-6-chloro-1,3-benzothiazol-2-yl]sulfanyl]propanoate [Zuo 2012]; phenyl 2-[[5-(5-tert-butyl-2-oxo-1,3,4-thiadiazol-3(2H)-yl)-6-fluoro-1,3-benzothiazol-2-yl]sulfanyl]-2-methylpropanoate [Zuo 2012]; phenyl 2-[[6-bromo-5-(5-tert-butyl-2-oxo-1,3,4-oxadiazol-3(2H)-yl)-1,3-benzothiazol-2-yl]sulfanyl]-2-methylpropanoate [Zuo 2012]; phenyl 2-[[6-bromo-5-(5-tert-butyl-2-oxo-1,3,4-oxadiazol-3(2H)-yl)-1,3-benzothiazol-2-yl]sulfanyl]propanoate [Zuo 2012]; phenyl 2-[[6-bromo-5-(5-tert-butyl-2-oxo-1,3,4-thiadiazol-3(2H)-yl)-1,3-benzothiazol-2-yl]sulfanyl]-2-methylpropanoate [Zuo 2012]; phenyl 2-[[6-bromo-5-(5-tert-butyl-2-oxo-1,3,4-thiadiazol-3(2H)-yl)-1,3-benzothiazol-2-yl]sulfanyl]propanoate [Zuo 2012]; phenyl 3-[[5-(5-tert-butyl-2-oxo-1,3,4-oxadiazol-3(2H)-yl)-6-chloro-1,3-benzothiazol-2-yl]sulfanyl]propanoate [Zuo 2012]; phenyl 3-[[5-(5-tert-butyl-2-oxo-1,3,4-thiadiazol-3(2H)-yl)-6-chloro-1,3-benzothiazol-2-yl]sulfanyl]propanoate [Zuo 2012]; phenyl 3-[[5-(5-tert-butyl-2-oxo-1,3,4-thiadiazol-3(2H)-yl)-6-fluoro-1,3-benzothiazol-2-yl]sulfanyl]propanoate [Zuo 2012]; phenyl 3-[[6-bromo-5-(5-tert-butyl-2-oxo-1,3,4-oxadiazol-3(2H)-yl)-1,3-benzothiazol-2-yl]sulfanyl]propanoate [Zuo 2012]; phenyl 3-[[6-bromo-5-(5-tert-butyl-2-oxo-1,3,4-thiadiazol-3(2H)-yl)-1,3-benzothiazol-2-yl]sulfanyl]propanoate [Zuo 2012]; phenyl 4-[[5-(5-tert-butyl-2-oxo-1,3,4-oxadiazol-3(2H)-yl)-6-chloro-1,3-benzothiazol-2-yl]sulfanyl]butanoate [Zuo 2012]; phenyl 4-[[5-(5-tert-butyl-2-oxo-1,3,4-oxadiazol-3(2H)-yl)-6-fluoro-1,3-benzothiazol-2-yl]sulfanyl]butanoate [Zuo 2012]; phenyl 4-[[5-(5-tert-butyl-2-oxo-1,3,4-thiadiazol-3(2H)-yl)-6-chloro-1,3-benzothiazol-2-yl]sulfanyl]butanoate [Zuo 2012]; phenyl 4-[[5-(5-tert-butyl-2-oxo-1,3,4-thiadiazol-3(2H)-yl)-6-fluoro-1,3-benzothiazol-2-yl]sulfanyl]butanoate [Zuo 2012]; phenyl 4-[[6-bromo-5-(5-tert-butyl-2-oxo-1,3,4-oxadiazol-3(2H)-yl)-1,3-benzothiazol-2-yl]sulfanyl]butanoate [Zuo 2012]; phenyl 4-[[6-bromo-5-(5-tert-butyl-2-oxo-1,3,4-thiadiazol-3(2H)-yl)-1,3-benzothiazol-2-yl]sulfanyl]butanoate [Zuo 2012]
Inhibitors (-) in Homo sapiens: phenyl [[5-(5-tert-butyl-2-oxo-1,3,4-oxadiazol-3(2H)-yl)-6-chloro-1,3-benzothiazol-2-yl]sulfanyl]acetate [Zuo 2012]; phenyl [[5-(5-tert-butyl-2-oxo-1,3,4-oxadiazol-3(2H)-yl)-6-fluoro-1,3-benzothiazol-2-yl]sulfanyl]acetate [Zuo 2012]; phenyl [[5-(5-tert-butyl-2-oxo-1,3,4-thiadiazol-3(2H)-yl)-6-chloro-1,3-benzothiazol-2-yl]sulfanyl]acetate [Zuo 2012]; phenyl [[6-bromo-5-(5-tert-butyl-2-oxo-1,3,4-oxadiazol-3(2H)-yl)-1,3-benzothiazol-2-yl]sulfanyl]acetate [Zuo 2012]; phenyl [[6-bromo-5-(5-tert-butyl-2-oxo-1,3,4-thiadiazol-3(2H)-yl)-1,3-benzothiazol-2-yl]sulfanyl]acetate [Zuo 2012]; propan-2-yl [[5-(5-tert-butyl-2-oxo-1,3,4-oxadiazol-3(2H)-yl)-6-fluoro-1,3-benzothiazol-2-yl]sulfanyl]acetate [Zuo 2012]; propan-2-yl [[5-(5-tert-butyl-2-oxo-1,3,4-thiadiazol-3(2H)-yl)-6-fluoro-1,3-benzothiazol-2-yl]sulfanyl]acetate [Zuo 2012]; propyl [[5-(5-tert-butyl-2-oxo-1,3,4-oxadiazol-3(2H)-yl)-6-fluoro-1,3-benzothiazol-2-yl]sulfanyl]acetate [Zuo 2012]; propyl [[5-(5-tert-butyl-2-oxo-1,3,4-thiadiazol-3(2H)-yl)-6-fluoro-1,3-benzothiazol-2-yl]sulfanyl]acetate [Zuo 2012]; S-[5-(5-tert-butyl-2-oxo-1,3,4-oxadiazol-3(2H)-yl)-6-chloro-1,3-benzothiazol-2-yl] O-phenyl carbonothioate [Zuo 2012]; S-[5-(5-tert-butyl-2-oxo-1,3,4-thiadiazol-3(2H)-yl)-6-chloro-1,3-benzothiazol-2-yl] O-phenyl carbonothioate [Zuo 2012]; S-[5-(5-tert-butyl-2-oxo-1,3,4-thiadiazol-3(2H)-yl)-6-fluoro-1,3-benzothiazol-2-yl] O-ethyl carbonothioate [Zuo 2012]; methyl 2-((5-(1,3-dioxo-4,5,6,7-tetrahydro-1H-isoindol-2(3H)-yl)-6-fluorobenzothiazol-2-yl)thio)acetate [Jiang 2011]; methyl [[5-(1,3-dioxo-1,3-dihydro-2H-isoindol-2-yl)-6-fluoro-1,3-benzothiazol-2-yl]sulfanyl]acetate [Jiang 2011]; methyl [[6-chloro-5-(1,3-dioxo-1,3,4,5,6,7-hexahydro-2H-isoindol-2-yl)-1,3-benzothiazol-2-yl]sulfanyl]acetate [Jiang 2011]; design and syntheses of N-(benzothiazol-5-yl)-4,5,6,7-tetrahydro-1H-isoindole-1,3(2H)-dione and N-(benzothiazol-5-yl)isoindoline-1,3-dione as potent protoporphyrinogen oxidase inhibitors, herbicidal activities of the compounds, overview [Jiang 2011]; phenyl 2-[[5-(1,3-dioxo-1,3,4,5,6,7-hexahydro-2H-isoindol-2-yl)-6-fluoro-1,3-benzothiazol-2-yl]sulfanyl]propanoate [Jiang 2011]; phenyl 2-[[5-(1,3-dioxo-1,3-dihydro-2H-isoindol-2-yl)-6-fluoro-1,3-benzothiazol-2-yl]sulfanyl]propanoate [Jiang 2011]; phenyl 2-[[6-chloro-5-(1,3-dioxo-1,3,4,5,6,7-hexahydro-2H-isoindol-2-yl)-1,3-benzothiazol-2-yl]sulfanyl]-2-methylpropanoate [Jiang 2011]; phenyl 2-[[6-chloro-5-(1,3-dioxo-1,3,4,5,6,7-hexahydro-2H-isoindol-2-yl)-1,3-benzothiazol-2-yl]sulfanyl]propanoate [Jiang 2011]
Inhibitors (-) in Homo sapiens: phenyl 2-[[6-chloro-5-(1,3-dioxo-1,3-dihydro-2H-isoindol-2-yl)-1,3-benzothiazol-2-yl]sulfanyl]propanoate [Jiang 2011]; phenyl 3-[[5-(1,3-dioxo-1,3,4,5,6,7-hexahydro-2H-isoindol-2-yl)-6-fluoro-1,3-benzothiazol-2-yl]sulfanyl]propanoate [Jiang 2011]; phenyl 3-[[5-(1,3-dioxo-1,3-dihydro-2H-isoindol-2-yl)-6-fluoro-1,3-benzothiazol-2-yl]sulfanyl]propanoate [Jiang 2011]; phenyl 3-[[6-chloro-5-(1,3-dioxo-1,3,4,5,6,7-hexahydro-2H-isoindol-2-yl)-1,3-benzothiazol-2-yl]sulfanyl]propanoate [Jiang 2011]; phenyl 3-[[6-chloro-5-(1,3-dioxo-1,3-dihydro-2H-isoindol-2-yl)-1,3-benzothiazol-2-yl]sulfanyl]propanoate [Jiang 2011]; phenyl 4-[[6-chloro-5-(1,3-dioxo-1,3,4,5,6,7-hexahydro-2H-isoindol-2-yl)-1,3-benzothiazol-2-yl]sulfanyl]butanoate [Jiang 2011]; phenyl [[5-(1,3-dioxo-1,3,4,5,6,7-hexahydro-2H-isoindol-2-yl)-6-fluoro-1,3-benzothiazol-2-yl]sulfanyl]acetate [Jiang 2011]; phenyl [[6-chloro-5-(1,3-dioxo-1,3,4,5,6,7-hexahydro-2H-isoindol-2-yl)-1,3-benzothiazol-2-yl]sulfanyl]acetate [Jiang 2011]; propan-2-yl [[5-(1,3-dioxo-1,3,4,5,6,7-hexahydro-2H-isoindol-2-yl)-6-fluoro-1,3-benzothiazol-2-yl]sulfanyl]acetate [Jiang 2011]; propan-2-yl [[5-(1,3-dioxo-1,3-dihydro-2H-isoindol-2-yl)-6-fluoro-1,3-benzothiazol-2-yl]sulfanyl]acetate [Jiang 2011]; propyl [[5-(1,3-dioxo-1,3,4,5,6,7-hexahydro-2H-isoindol-2-yl)-6-fluoro-1,3-benzothiazol-2-yl]sulfanyl]acetate [Jiang 2011]; propyl [[5-(1,3-dioxo-1,3-dihydro-2H-isoindol-2-yl)-6-fluoro-1,3-benzothiazol-2-yl]sulfanyl]acetate [Jiang 2011]; S-(5-(1,3-dioxo-4,5,6,7-tetrahydro-1H-isoindol-2(3H)-yl)-6-fluorobenzothiazol-2-yl) O-methyl carbonothioate [Jiang 2011]; S-[5-(1,3-dioxo-1,3-dihydro-2H-isoindol-2-yl)-6-fluoro-1,3-benzothiazol-2-yl] O-phenyl carbonothioate [Jiang 2011]; S-[6-chloro-5-(1,3-dioxo-1,3,4,5,6,7-hexahydro-2H-isoindol-2-yl)-1,3-benzothiazol-2-yl] O-methyl carbonothioate [Jiang 2011]; S-[6-chloro-5-(1,3-dioxo-1,3,4,5,6,7-hexahydro-2H-isoindol-2-yl)-1,3-benzothiazol-2-yl] O-phenyl carbonothioate [Jiang 2011]; tert-butyl [[5-(1,3-dioxo-1,3,4,5,6,7-hexahydro-2H-isoindol-2-yl)-6-fluoro-1,3-benzothiazol-2-yl]sulfanyl]acetate [Jiang 2011]; mechanism of substrate recognition and feedback inhibition of protoporphyrinogen oxidase, overview [Hao 2013a]; chlorphthalim [Hao 2014]; fomesafen [Hao 2014]; prediction of the resistance associated with target mutations in enzyme PPO and analysis of the resistance mechanisms of typical PPO-inhibiting herbicides by a computational protocol, computational mutation scanning (CMS), using the human enzyme structure for the modeling, interaction patterns, overview. Ab initio quantum mechanics calculations are performed for inhibitor optimization at the HF/6-31+G level to determine the electrostatic potential by using the restrained electrostatic potential (RESP) method according to the Merz-Singh-Kollman scheme [Hao 2014]
Inhibitors (-) in Homo sapiens: analysis of the mechanism of substrate recognition and feedback inhibition of protoporphyrinogen oxidase, kinetics, overview [Hao 2013b]; Atrazine [Jakubek 2021]; butafenacil [Jakubek 2021]; chlornitrofen [Jakubek 2021]; chlortoluron [Jakubek 2021]; ethyl (2,4-dichloro-5-[(E)-[(2-hydroxynaphthalen-1-yl)methylidene]amino]phenoxy)acetate [Jakubek 2021]; ethyl (2,4-dichloro-5-[[(Z)-[4-oxo-2-[(propan-2-yl)oxy]-2H-1-benzopyran-3(4H)-ylidene]methyl]amino]phenoxy)acetate [Jakubek 2021]; ethyl (2,4-dichloro-5-[[(Z)-[6-fluoro-4-oxo-2-[(propan-2-yl)oxy]-2H-1-benzopyran-3(4H)-ylidene]methyl]amino]phenoxy)acetate [Jakubek 2021]; ethyl (2,4-dichloro-5-[[(Z)-[6-nitro-4-oxo-2-[(propan-2-yl)oxy]-2H-1-benzopyran-3(4H)-ylidene]methyl]amino]phenoxy)acetate [Jakubek 2021]; ethyl [2,4-dichloro-5-[(E)-(2,5-dihydroxybenzylidene)amino]phenoxy]acetate [Jakubek 2021]; ethyl [2,4-dichloro-5-[(E)-(2-hydroxy-3-methoxybenzylidene)amino]phenoxy]acetate [Jakubek 2021]; ethyl [2,4-dichloro-5-[(E)-(2-hydroxy-4-methylbenzylidene)amino]phenoxy]acetate [Jakubek 2021]; ethyl [2,4-dichloro-5-[(E)-(5-chloro-2-hydroxybenzylidene)amino]phenoxy]acetate [Jakubek 2021]; formesafen [Jakubek 2021]; lactofen [Jakubek 2021]; methyl 3-[2-chloro-5-(3,5-dimethyl-2,6-dioxo-4-sulfanylidene-1,3,5-triazinan-1-yl)-4-fluorophenyl]-5-methyl-4,5-dihydro-1H-pyrazole-5-carboxylate (i.e. BaR-2) [Jakubek 2021]; oxadiargyl [Jakubek 2021]; oxyfluorfen [Jakubek 2021]; saflufenacil [Jakubek 2021]

References:
[Poulson 1976] Poulson, R. The enzymic conversion of protoporphyrinogen IX to protoporphyrin IX in mammalian mitochondria (1976), J. Biol. Chem., 251, 3730-3733.
[Camadro 1985] Camadro, J.M.; Abraham, N.G.; Levere, R.D. Kinetic properties of the membrane-bound human liver mitochondrial protoporphyrinogen oxidase (1985), Arch. Biochem. Biophys., 242, 206-212.
[Meissner 1996] Meissner, P.N.; Dailey, T.A.; Hift, R.J.; Ziman, M.; Corrigall, A.V.; Roberts, A.G.; Meissner, D.M.; Kirsch, R.E.; Dailey, H.A. A R59W mutation in human protoporphyrinogen oxidase results in decreased enzyme activity and is prevalent in South Africans with variegate porphyria (1996), Nature Genet., 13, 95-97.
[Dailey 1996a] Dailey, T.A.; Dailey, H.A. Human protoporphyrinogen oxidase: Expression, purification, and characterization of the cloned enzyme (1996), Protein Sci., 5, 98-105.
[Dailey 1997] Dailey, H.A.; Dailey, T.A. Characteristics of human protoporphyrinogen oxidase in controls and variegate porphyrias (1997), Cell. Mol. Biol., 43, 67-73.
[Birchfield 1998] Birchfield, N.B.; Latli, B.; Casida, J.E. Human protoporphyrinogen oxidase: Relation between the herbicide binding site and the flavin cofactor (1998), Biochemistry, 37, 6905-6910.
[Maneli 2003] Maneli, M.H.; Corrigall, A.V.; Klump, H.H.; Davids, L.M.; Kirsch, R.E.; Meissner, P.N. Kinetic and physical characterisation of recombinant wild-type and mutant human protoporphyrinogen oxidases (2003), Biochim. Biophys. Acta, 1650, 10-21.
[Morgan 2002] Morgan, R.R.; da, S.V.; Puy, H.; Deybach, J.C.; Elder, G.H. Functional studies of mutations in the human protoporphyrinogen oxidase gene in variegate porphyria (2002), Cell. Mol. Biol., 48, 79-82.
[von und zu Fraunberg 2002] von und zu Fraunberg, M.; Timonen, K.; Mustajoki, P.; Kauppinen, R. Clinical and biochemical characteristics and genotype-phenotype correlation in Finnish variegate porphyria patients (2002), Eur. J. Hum. Genet., 10, 649-657.
[D'Amato 2003] D'Amato, M.; Bonuglia, M.; Barile, S.; Griso, D.; Macri, A.; Biolcati, G. Genetic analysis of variegate porphyria (VP) in Italy: identification of six novel mutations in the protoporphyrinogen oxidase (PPOX) gene (2003), Hum. Mutat., 21, 448.
[Shepherd 2005] Shepherd, M.; Dailey, H.A. A continuous fluorimetric assay for protoporphyrinogen oxidase by monitoring porphyrin accumulation (2005), Anal. Biochem., 344, 115-121.
[Davids 2006] Davids, L.M.; Corrigall, A.V.; Meissner, P.N. Mitochondrial targeting of human protoporphyrinogen oxidase (2006), Cell Biol. Int., 30, 416-426.
[de Vooght 2008] de Vooght, K.M.; van Wijk, R.; van Solinge, W.W. GATA-1 binding sites in exon 1 direct erythroid-specific transcription of PPOX (2008), Gene, 409, 83-91.
[Jung 2008b] Jung, S.; Lee, H.J.; Lee, Y.; Kang, K.; Kim, Y.S.; Grimm, B.; Back, K. Toxic tetrapyrrole accumulation in protoporphyrinogen IX oxidase-overexpressing transgenic rice plants (2008), Plant Mol. Biol., 67, 535-546.
[Zhang 2009] Zhang, L.; Hao, G.F.; Tan, Y.; Xi, Z.; Huang, M.Z.; Yang, G.F. Bioactive conformation analysis of cyclic imides as protoporphyrinogen oxidase inhibitor by combining DFT calculations, QSAR and molecular dynamic simulations (2009), Bioorg. Med. Chem., 17, 4935-4942.
[Corrigall 2009] Corrigall, A.V.; Campbell, J.A.; Siziba, K.; Kirsch, R.E.; Meissner, P.N. The expression of protoporphyrinogen oxidase in human tissues (2009), Cell. Mol. Biol., 55, 89-95.
[Van Tuyll Van Serooskerke 2009] Van Tuyll Van Serooskerke, A.M.; Schneider-Yin, X.; Schimmel, R.J.; Bladergroen, R.S.; Poblete-Gutierrez, P.; Barman, J.; van Geel, M.; Frank, J.; Minder, E.I. Identification of a recurrent mutation in the protoporphyrinogen oxidase gene in Swiss patients with variegate porphyria: clinical and genetic implications (2009), Cell. Mol. Biol., 55, 96-101.
[Zhang 2010] Zhang, L.; Tan, Y.; Wang, N.X.; Wu, Q.Y.; Xi, Z.; Yang, G.F. Design, syntheses and 3D-QSAR studies of novel N-phenyl pyrrolidin-2-ones and N-phenyl-1H-pyrrol-2-ones as protoporphyrinogen oxidase inhibitors (2010), Bioorg. Med. Chem., 18, 7948-7956.
[Jiang 2010] Jiang, L.L.; Tan, Y.; Zhu, X.L.; Wang, Z.F.; Zuo, Y.; Chen, Q.; Xi, Z.; Yang, G.F. Design, synthesis, and 3D-QSAR analysis of novel 1,3,4-oxadiazol-2(3H)-ones as protoporphyrinogen oxidase inhibitors (2010), J. Agric. Food Chem., 58, 2643-2651.
[Zuo 2012] Zuo, Y.; Yang, S.G.; Jiang, L.L.; Hao, G.F.; Wang, Z.F.; Wu, Q.Y.; Xi, Z.; Yang, G.F. Quantitative structure-activity relationships of 1,3,4-thiadiazol-2(3H)-ones and 1,3,4-oxadiazol-2(3H)-ones as human protoporphyrinogen oxidase inhibitors (2012), Bioorg. Med. Chem., 20, 296-304.
[Jiang 2011] Jiang, L.L.; Zuo, Y.; Wang, Z.F.; Tan, Y.; Wu, Q.Y.; Xi, Z.; Yang, G.F. Design and syntheses of novel N-(benzothiazol-5-yl)-4,5,6,7-tetrahydro-1H-isoindole-1,3(2H)-dione and N-(benzothiazol-5-yl)isoindoline-1,3-dione as potent protoporphyrinogen oxidase inhibitors (2011), J. Agric. Food Chem., 59, 6172-6179.
[Hao 2013a] Hao, G.F.; Tan, Y.; Yang, S.G.; Wang, Z.F.; Zhan, C.G.; Xi, Z.; Yang, G.F. Computational and experimental insights into the mechanism of substrate recognition and feedback inhibition of protoporphyrinogen oxidase (2013), PLoS ONE, 8, e69198.
[Ferrer 2013] Ferrer, M.D.; Tauler, P.; Sureda, A.; Palacin, C.; Tur, J.A.; Pons, A. Antioxidants restore protoporphyrinogen oxidase in variegate porphyria patients (2013), Eur. J. Clin. Invest., 43, 668-678 .
[Hao 2014] Hao, G.F.; Tan, Y.; Xu, W.F.; Cao, R.J.; Xi, Z.; Yang, G.F. Understanding resistance mechanism of protoporphyrinogen oxidase-inhibiting herbicides insights from computational mutation scanning and site-directed mutagenesis (2014), J. Agric. Food Chem., 62, 7209-7215 .
[Hao 2013b] Hao, G.F.; Tan, Y.; Yang, S.G.; Wang, Z.F.; Zhan, C.G.; Xi, Z.; Yang, G.F. Computational and experimental insights into the mechanism of substrate recognition and feedback inhibition of protoporphyrinogen oxidase (2013), PLoS ONE, 8, e69198 .
[Wang 2021a] Wang, B.; Zhang, Z.; Zhu, H.; Niu, C.; Wen, X.; Xi, Z. The hydrogen bonding network involved Arg59 in human protoporphyrinogen IX oxidase is essential for enzyme activity (2021), Biochem. Biophys. Res. Commun., 557, 20-25 .
[Barker 2020] Barker, A.L.; Barnes, H.; Dayan, F.E. Conformation of the intermediates in the reaction catalyzed by protoporphyrinogen oxidase An in silico analysis (2020), Int. J. Mol. Sci., 21, 9495 .
[Jakubek 2021] Jakubek, M.; Masarik, M.; Briza, T.; Kaplanek, R.; Vesela, K.; Abramenko, N.; Martasek, P. PPO-inhibiting herbicides and structurally relevant Schiff bases Evaluation of inhibitory activities against human protoporphyrinogen oxidase (2021), Processes, 9, 1-16 .